iCstr1116FB23 (BioModels MODEL2304270004): Biosynthesis of various plant secondary metabolites
Organism: Corynebacterium striatum
2 reactions and 3 genes.

1. Methionine adenosyltransferase, EC 2.5.1.6
   ATP + H2O + L-Methionine → S-Adenosyl-L-methionine + Phosphate + Diphosphate  (default)
   Genes: I6I73_01760

2. Tryptophan synthase (indoleglycerol phosphate), EC 4.1.2.8, 4.2.1.20
   C'-(3-Indolyl)-glycerol 3-phosphate → Glyceraldehyde 3-phosphate + Indole  (default)
   Genes: I6I73_08005 or (I6I73_08000 and I6I73_08005)